Organism: Mus musculus
Source: CORUM 5.0

Subunits:
1. Pde1a
2. Ywhaz

Complex: Pde1a-Ywhaz complex